Target: TMEM126B
Organism: Homo sapiens
Identifier: Q8IUX1
Protein name: Complex I assembly factor TMEM126B, mitochondrial

Regulation collected from pathway and interaction resources:
1. E2F4 (Transcription factor E2F4) induces transcription of TMEM126B [HTRI, HTRIdb, DoRothEA confidence D; PMID 11799066, 17531812]

Intercellular roles and location: intracellular, transmembrane